volatile esters biosynthesis (during fruit ripening) (MetaCyc pathway; reactions matched in BKMS-react)

1. benzoyl-CoA + benzyl alcohol = CoA + benzyl benzoate
   enzyme: benzyl alcohol O-benzoyltransferase (EC 2.3.1.196)
   note: natural substrates
   ids: MetaCyc RXN-6724; SABIO-RK 14186; BRENDA BR49454
2. benzoyl-CoA + butan-1-ol = butyl benzoate + coenzyme A
   enzyme: alcohol O-acetyltransferase (EC 2.3.1.84) [Saccharomyces cerevisiae S288C ATF1, ATF2, EEB1, EHT1]
   note: natural substrates
   ids: MetaCyc RXN-18667
3. benzoyl-CoA + propan-1-ol = propyl benzoate + coenzyme A
   enzyme: alcohol O-acetyltransferase (EC 2.3.1.84) [Saccharomyces cerevisiae S288C ATF1, ATF2, EEB1, EHT1]
   note: natural substrates
   ids: MetaCyc RXN-18671
4. propanol + acetyl-CoA = propyl acetate + CoA
   enzyme: alcohol O-acetyltransferase (EC 2.3.1.84) [Saccharomyces cerevisiae S288C ATF1, ATF2, EEB1, EHT1]
   note: natural substrates
   ids: MetaCyc RXN-18669; BRENDA BS321406
5. butanol + acetyl-CoA = butyl acetate + CoA
   enzyme: alcohol O-acetyltransferase (EC 2.3.1.84) [Saccharomyces cerevisiae S288C ATF1, ATF2, EEB1, EHT1]
   note: natural substrates
   ids: MetaCyc RXN-12362; BRENDA BS321407
6. propanoyl-CoA + butan-1-ol = butyl propanoate + coenzyme A
   enzyme: alcohol O-acetyltransferase (EC 2.3.1.84) [Saccharomyces cerevisiae S288C ATF1, ATF2, EEB1, EHT1]
   note: natural substrates
   ids: MetaCyc RXN-18668
7. propanoyl-CoA + ethanol = ethyl propanoate + coenzyme A
   enzyme: alcohol O-acetyltransferase (EC 2.3.1.84) [Saccharomyces cerevisiae S288C ATF1, ATF2, EEB1, EHT1]
   note: natural substrates
   ids: MetaCyc RXN-18670
Gene names in square brackets are Swiss-Prot proteins with that EC number.